Signed pathway graph from NCI-PID. Organism: Homo sapiens.

- ARHGDIA inhibits (-) CDC42/GTP; CDC42/GDP
- DOCK11 activates or gives rise to (+) CDC42/GTP
- GTP activates or gives rise to (+) GDP; CDC42/GTP
- ARHGAP1 activates or gives rise to (+) CDC42/GDP
- ARHGAP10 activates or gives rise to (+) CDC42/GDP
- ARHGAP17 activates or gives rise to (+) CDC42/GDP
- ARHGEF6 activates or gives rise to (+) CDC42/GTP
- ARHGEF7 activates or gives rise to (+) CDC42/GTP
- ARHGEF9 activates or gives rise to (+) CDC42/GTP
- ASEF2/APC activates or gives rise to (+) CDC42/GTP
- BCAR3 activates or gives rise to (+) CDC42/GTP
- DBS activates or gives rise to (+) CDC42/GTP
- DNMBP activates or gives rise to (+) CDC42/GTP
- DOCK10 activates or gives rise to (+) CDC42/GTP
- DOCK6 activates or gives rise to (+) CDC42/GTP
- DOCK9 activates or gives rise to (+) CDC42/GTP
- FARP2 activates or gives rise to (+) CDC42/GTP
- FGD1 activates or gives rise to (+) CDC42/GTP
- GEFT activates or gives rise to (+) CDC42/GTP
- ITSN1 activates or gives rise to (+) CDC42/GTP
- ITSN2 activates or gives rise to (+) CDC42/GTP
- MCF2 activates or gives rise to (+) CDC42/GTP
- NGEF activates or gives rise to (+) CDC42/GTP
- NME1 inhibits (-) CDC42/GTP
- PI-4-5-P2 activates or gives rise to (+) CDC42/GTP
- PLCgamma1/betaPIX/GIT1 activates or gives rise to (+) CDC42/GTP
- RACGAP1 activates or gives rise to (+) CDC42/GDP
- RALBP1 activates or gives rise to (+) CDC42/GDP
- VAV2 activates or gives rise to (+) CDC42/GTP
- VAV3 activates or gives rise to (+) CDC42/GTP
- GDP activates or gives rise to (+) phosphate; CDC42/GDP
- CDC42/GDP activates or gives rise to (+) GDP; CDC42/GTP
- CDC42/GTP activates or gives rise to (+) phosphate; CDC42/GDP
- CDC42/GTP/DOCK11 is a complex of DOCK11, CDC42/GTP
- CDC42/GTP/DOCK11 activates or gives rise to (+) CDC42/GTP

Genes (28): APC, ARHGAP1, ARHGAP10, ARHGAP17, ARHGDIA, ARHGEF25, ARHGEF6, ARHGEF7, ARHGEF9, BCAR3, CDC42, DNMBP, DOCK10, DOCK11, DOCK6, DOCK9, FARP2, FGD1, GIT1, ITSN1, ITSN2, MCF2, NGEF, NME1, RACGAP1, RALBP1, VAV2, VAV3

Pathway: Regulation of CDC42 activity